Compound: NDP-2,6-dideoxy-D-glycero-hex-2-enos-4-ulose
KEGG compound C21316

## Properties
- Formula: C11H17O13P2R

## Reactions
- NDP-4-oxo-6-deoxy-D-mannose <=> NDP-2,6-dideoxy-D-glycero-hex-2-enos-4-ulose (R11431)
- NDP-2,6-dideoxy-D-glycero-hex-2-enos-4-ulose <=> NDP-2-amino-4-oxo-2,6-dideoxy-D-galactose (R11432)

## Pathways
- Biosynthesis of enediyne antibiotics (map01059)
- Biosynthesis of secondary metabolites (map01110)

## Cross-references
- PubChem: 319902563
